POLA1
Organism: Homo sapiens

Complexes listed under this subunit:
POLA1, PRIM2 [PDB; PDB:8d96]
POLA1 x2 [PDB; PDB:5iud, PDB:4q5v]
POLA1, PRIM1, PRIM2, POLA2, CTC1, TEN1, STN1 [PDB; PDB:8d0b, PDB:7u5c, PDB:8d0k]
DNA polymerase alpha: POLA1 x4, POLA2 x4 [Compleat, PDB, hu.MAP2, hu.MAP3; PMID 2226860; PDB:4y97]
DNA polymerase alpha:primase complex: POLA1 x2, PRIM1 x2, PRIM2 x2, POLA2 x2 [CORUM, Compleat, ComplexPortal, Havugimana2012, KEGG-MEDICUS, PDB, SIGNOR, hu.MAP2; PMID 12220650, 14755292, 12806117, 26975377, 3888995; PDB:5EXR, PDB:8d9d, PDB:4Y97, PDB:5exr, PDB:8qj7, PDB:9c8v, PDB:8vy3]